# aqualysin 1
EC 3.4.21.111
Class: Hydrolases > Acting on peptide bonds (peptidases) > Serine endopeptidases
Also called: caldolysin

Reaction
Exhibits low specificity towards esters of amino acids with small hydrophobic or aromatic residues at the P1 position

Comment
This enzyme from the extreme thermophile, Thermus aquaticus, is an alkaline serine peptidase. It has three subsites, S1, S2, and S3, in the substrate binding site. The preferred amino acids at the S1 site are Ala and Phe, at the S2 site are Ala and norleucine and at the S3 site are Phe and Ile [3]. These specificities are similar to those of EC 3.4.21.64 (peptidase K) and EC 3.4.21.62 (subtilisin BPN') [3]. The enzyme displays broad specificity for cleavage of insulin B-chain and hydrolyses elastin substrates such as succinyl-(Ala)n-p-nitroanilide (n = 1,2,3) and some peptide esters [1,3]. Belongs in peptidase family S8A.

Orthologs
aqualysin 1 (pstI, K20754)

History
EC 3.4.21.111 created 2006

References
Matsuzawa H et al. Purification and characterization of aqualysin I (a thermophilic alkaline serine protease) produced by Thermus aquaticus YT-1. Eur J Biochem 171:441-7 (1988) PMID:3162211
Tanaka T et al. P1 specificity of aqualysin I (a subtilisin-type serine protease) from Thermus aquaticus YT-1, using P1-substituted derivatives of Streptomyces subtilisin inhibitor. Biosci Biotechnol Biochem 62:2035-8 (1998) PMID:9882104
Tanaka T et al. Substrate Specificity of Aqualysin I, a Bacterial Thermophilic Alkaline Serine Protease from Thermus aquaticus YT-1: Comparison with Proteinase K, Subtilisin BPN' and Subtilisin Carlsberg. Biosci Biotechnol Biochem 62:2161-5 (1998) PMID:27393587
